A glycan

[Properties]
Mass: 3683.4
Composition: (Gal)4 (GlcNAc)6 (LFuc)1 (Man)3 (Neu5Ac)4

This glycan is (Gal)4 (GlcNAc)6 (LFuc)1 (Man)3 (Neu5Ac)4.
KEGG glycan G06341

[Cross-references]
CCSD
GlyTouCan: G72952WX
JCGGDB: JCGG-STR012388
